Automatic matches of the figure's words to Homo sapiens gene names (unchecked): HNF4A, FOXA1, FYN, ALCAM, MGMT, NTRK2, E2F4, GLI1, PDE4B, CTNNB1, RGS16, E2F1, PRPSAP1, MYC, MAX, TAF1, NPM1, PRNP, CREB1, YY1, GRB2

Caption: The GLI1 target genes converge on a regulatory pathway that suggests roles in cell proliferation, survival and genomic stability. Genes in yellow represent GLI1 targets identified by our analysis. Genes in blue, identified in the literature, are included based on a connection to the experimentally recognized genes. Dotted lines connect GLI1 targets, whether direct or indirect, identified here experimentally. Solid lines represent connections between genes identified in the literature. Green lines represent genes that are activated. Red lines represent genes that are repressed. Blue lines represent genes that are both activated and repressed. The following genes, shown here to be altered by GLI1, have not been previously published as controlled directly or indirectly by GLI1: PLTP, GATM, PRKCH, TST, SLIT2, SLC19A1, KIDINS220, DMN, ANKRD15 myosin IE, CXCR4, MYCL1. Gene abbreviations: E2F4, E2F transcription factor 4; E2F1, E2F transcription factor 1; TAF1, TATA-binding protein associated factor 1; PLCG1, phospholipase C, gamma-1; CSNK2A1, casein kinase 2, alpha 1; FYN, FYN oncogene related to SRC; GRB2, growth factor receptor-bound protein 2; PRNP, prion protein; AP1, adaptor-related protein 1; Bcl2, B-cell CLL/lymphoma 2; CREB1, cAMP responsive element binding protein 1; CBP, CREB binding protein; MAX, Myc associated factor X; Myc, v-myc myelocytomatosis viral oncogene homologue (avian); P300, E1A binding protein p300; SGK1, serum/glucocorticoid regulated kinase 1; HNF4A, Hepatocyte nuclear factor 4, alfa; YY1, YY1 transcription factor; P16/INK4, cyclin-dependent kinase inhibitor 2A. The remaining gene abbreviations are defined in .
Paper: Defining a role for Sonic hedgehog pathway activation in desmoplastic medulloblastoma by identifying GLI1 target genes. Joon Won Yoon, et al. Int J Cancer. ;124(1):109-119. PMC3889649, Figure 5
Pathway figure: GLI1 target genes converge on a regulatory pathway that suggests roles in cell proliferation, survival and genomic stability
